Regulon: TsrR regulon
Organism: Shewanella sediminis HAW-EB3
Source: RegPrecise 3
Regulator type: Transcription factor
Size: 25 genes in 3 operons
Method: comparative genomics reconstruction; positions are relative to the first gene's start codon
Biological process: Thiosulfate reduction
Effector: Thiosulfate
Regulator family: [Other]
Regulator locus tag: Ssed_0503, Ssed_0492
Regulog: TsrR - Shewanellaceae

Regulated operons:
Operon tsrA-tsrB-tsrC-tsrD-tsrE-tsrF-tsrG-tsrH-tsrI-tsrY-tsrR
  Sites: CGATTTTTATTTCTAAAATGAT at -256 (score 5.3); TGTTTTTTATATGGAAAATAGA at -132 (score 4.9)
  tsrA (Ssed_0493): Predicted thiosulfate respiratory reductase, cytochrome c-552/4 subunit TsrA
  tsrB (Ssed_0494): Predicted thiosulfate respiratory reductase, rhodanese domain protein TsrB
  tsrC (Ssed_0495): Predicted thiosulfate respiratory reductase maturation protein TsrC, peptidyl-prolyl cis-trans isomerase
  tsrD (Ssed_0496): Predicted thiosulfate respiratory reductase maturation protein TsrD, cytochrome c-type heme lyase
  tsrE (Ssed_0497): Predicted thiosulfate respiratory reductase, 4Fe-4S protein TsrE
  tsrF (Ssed_0498): Predicted thiosulfate respiratory reductase, integral transmembrane protein TsrF
  tsrG (Ssed_0499): Predicted thiosulfate respiratory reductase maturation protein, outer-membrane lipoprotein TsrG
  tsrH (Ssed_0500): Predicted thiosulfate respiratory reductase maturation protein TsrH
  tsrI (Ssed_0501): Predicted thiosulfate respiratory reductasematuration protein TsrI (ATPase)
  tsrY (Ssed_0502): Predicted thiosulfate respiratory reductase maturation transmembrane protein TsrJ
  tsrR (Ssed_0503): Predicted transcriptional regulator, winged HTH domain
Operon tsrA-tsrB-tsrC-tsrD-tsrE-tsrF-tsrG-tsrH-tsrI-tsrY-tsrR
  Site: ATCCTTTTAGATCTAAAAAACA at -254 (score 6.1)
  tsrA (Ssed_0482): Predicted thiosulfate respiratory reductase, cytochrome c-552/4 subunit TsrA
  tsrB (Ssed_0483): Predicted thiosulfate respiratory reductase, rhodanese domain protein TsrB
  tsrC (Ssed_0484): Predicted thiosulfate respiratory reductase maturation protein TsrC, peptidyl-prolyl cis-trans isomerase
  tsrD (Ssed_0485): Predicted thiosulfate respiratory reductase maturation protein TsrD, cytochrome c-type heme lyase
  tsrE (Ssed_0486): Predicted thiosulfate respiratory reductase, 4Fe-4S protein TsrE
  tsrF (Ssed_0487): Predicted thiosulfate respiratory reductase, integral transmembrane protein TsrF
  tsrG (Ssed_0488): Predicted thiosulfate respiratory reductase maturation protein, outer-membrane lipoprotein TsrG
  tsrH (Ssed_0489): Predicted thiosulfate respiratory reductase maturation protein TsrH
  tsrI (Ssed_0490): Predicted thiosulfate respiratory reductasematuration protein TsrI (ATPase)
  tsrY (Ssed_0491): Predicted thiosulfate respiratory reductase maturation transmembrane protein TsrJ
  tsrR (Ssed_0492): Predicted transcriptional regulator, winged HTH domain
Operon ccmF-2-ccmL-ccmH
  Site: TGTTTTTTAGATCTAAAAGGAT at -314 (score 6.1)
  ccmF-2 (Ssed_0481): Cytochrome c heme lyase subunit CcmF
  ccmL (Ssed_0480): Cytochrome c heme lyase subunit CcmL
  ccmH (Ssed_0479): Thioredoxin
